One subsystem of Published model iMA945, a genome-scale metabolic model of an organism that the file does not name: 1 reaction.
The model file names no subsystems; reactions are grouped by the subsystem or pathway that their identifiers have in BiGG, VMH, KEGG or MetaCyc, so a group may be only a fragment of its pathway.

1. hexadecenoyl-coa cis-trans isomerization
   hdcoa => hdd2coa  (cytoplasm)

Subsystem: Fatty acid oxidation